HOMER2: innate immunity interactions
Curated in InnateDB. Organism: Homo sapiens.

- APP interacts with HOMER2 (physical association). protein array, PMID 21832049